One subsystem of Zhuang2011 - Ecoli FBA with membrane economics (BioModels MODEL1105030000), a genome-scale metabolic model of Escherichia coli: 134 reactions and 53 genes (part 1 of 2).

1. 3 oxoacyl acyl carrier protein reductase n C40, EC 1.1.1.100
   Acetoacetyl-ACP + H + Nicotinamide-adenine-dinucleotide-phosphate--reduced <-> 3R-3-Hydroxyacyl-acyl-carrier-protein + Nicotinamide-adenine-dinucleotide-phosphate  (cytoplasm)
   Genes: fabG

2. 3 hydroxyacyl acyl carrier protein dehydratase n C40, EC 4.2.1.58
   3R-3-Hydroxyacyl-acyl-carrier-protein -> But-2-enoyl-acyl-carrier-protein + H2O  (cytoplasm)
   Genes: fabA or fabZ

3. enoyl acyl carrier protein reductase NADH  n C40, EC 2.3.1.-
   But-2-enoyl-acyl-carrier-protein + H + Nicotinamide-adenine-dinucleotide--reduced -> Butyryl-ACP-n-C40ACP + Nicotinamide-adenine-dinucleotide  (cytoplasm)
   Genes: fabI

4. 3 oxoacyl acyl carrier protein synthase n C60, EC 2.3.1.86
   Butyryl-ACP-n-C40ACP + H + Malonyl-acyl-carrier-protein -> 3-Oxohexanoyl-acyl-carrier-protein + acyl-carrier-protein + CO2  (cytoplasm)
   Genes: fabB or fabF

5. 3 oxoacyl acyl carrier protein reductase n C60, EC 1.1.1.100, 2.3.1.-, 2.3.1.85
   3-Oxohexanoyl-acyl-carrier-protein + H + Nicotinamide-adenine-dinucleotide-phosphate--reduced <-> R-3-Hydroxyhexanoyl-acyl-carrier-protein + Nicotinamide-adenine-dinucleotide-phosphate  (cytoplasm)
   Genes: fabG

6. 3 hydroxyacyl acyl carrier protein dehydratase n C60, EC 2.3.1.-, 2.3.1.85, 2.3.1.86
   R-3-Hydroxyhexanoyl-acyl-carrier-protein -> H2O + trans-Hex-2-enoyl-acyl-carrier-protein  (cytoplasm)
   Genes: fabA or fabZ

7. enoyl acyl carrier protein reductase NADH  n C60, EC 2.3.1.-
   H + Nicotinamide-adenine-dinucleotide--reduced + trans-Hex-2-enoyl-acyl-carrier-protein -> Hexanoyl-ACP-n-C60ACP + Nicotinamide-adenine-dinucleotide  (cytoplasm)
   Genes: fabI

8. 3 oxoacyl acyl carrier protein synthase n C80, EC 2.3.1.86
   H + Hexanoyl-ACP-n-C60ACP + Malonyl-acyl-carrier-protein -> 3-Oxooctanoyl-acyl-carrier-protein + acyl-carrier-protein + CO2  (cytoplasm)
   Genes: fabB or fabF

9. 3 oxoacyl acyl carrier protein reductase n C80, EC 1.1.1.100, 2.3.1.-, 2.3.1.85
   3-Oxooctanoyl-acyl-carrier-protein + H + Nicotinamide-adenine-dinucleotide-phosphate--reduced <-> R-3-Hydroxyoctanoyl-acyl-carrier-protein + Nicotinamide-adenine-dinucleotide-phosphate  (cytoplasm)
   Genes: fabG

10. 3 hydroxyacyl acyl carrier protein dehydratase n C80, EC 2.3.1.-, 2.3.1.85, 2.3.1.86
   R-3-Hydroxyoctanoyl-acyl-carrier-protein -> H2O + trans-Oct-2-enoyl-acyl-carrier-protein  (cytoplasm)
   Genes: fabA or fabZ

11. enoyl acyl carrier protein reductase NADH  n C80, EC 2.3.1.-
   H + Nicotinamide-adenine-dinucleotide--reduced + trans-Oct-2-enoyl-acyl-carrier-protein -> Nicotinamide-adenine-dinucleotide + Octanoyl-ACP-n-C80ACP  (cytoplasm)
   Genes: fabI

12. UDP N acetyl D mannosamine oxidoreductase, EC 1.1.1.336
   H2O + 2 Nicotinamide-adenine-dinucleotide + UDP-N-acetyl-D-mannosamine -> 3 H + 2 Nicotinamide-adenine-dinucleotide--reduced + UDP-N-acetyl-D-mannosaminouronate  (cytoplasm)
   Genes: wecC

13. enoyl acyl carrier protein reductase NADH  n C100, EC 2.3.1.-
   H + Nicotinamide-adenine-dinucleotide--reduced + trans-Dec-2-enoyl-acyl-carrier-protein -> Decanoyl-ACP-n-C100ACP + Nicotinamide-adenine-dinucleotide  (cytoplasm)
   Genes: fabI

14. 3 oxoacyl acyl carrier protein synthase n C120, EC 2.3.1.86
   Decanoyl-ACP-n-C100ACP + H + Malonyl-acyl-carrier-protein -> 3-Oxododecanoyl-acyl-carrier-protein + acyl-carrier-protein + CO2  (cytoplasm)
   Genes: fabB or fabF

15. 3 oxoacyl acyl carrier protein reductase n C120, EC 1.1.1.100, 2.3.1.-, 2.3.1.85
   3-Oxododecanoyl-acyl-carrier-protein + H + Nicotinamide-adenine-dinucleotide-phosphate--reduced <-> R-3-Hydroxydodecanoyl-acyl-carrier-protein + Nicotinamide-adenine-dinucleotide-phosphate  (cytoplasm)
   Genes: fabG

16. 3 hydroxyacyl acyl carrier protein dehydratase n C120, EC 2.3.1.-, 2.3.1.85, 2.3.1.86
   R-3-Hydroxydodecanoyl-acyl-carrier-protein -> H2O + trans-Dodec-2-enoyl-acyl-carrier-protein  (cytoplasm)
   Genes: fabA or fabZ

17. enoyl acyl carrier protein reductase NADH  n C120, EC 2.3.1.-
   H + Nicotinamide-adenine-dinucleotide--reduced + trans-Dodec-2-enoyl-acyl-carrier-protein -> Dodecanoyl-ACP-n-C120ACP + Nicotinamide-adenine-dinucleotide  (cytoplasm)
   Genes: fabI

18. 3 oxoacyl acyl carrier protein synthase n C140, EC 2.3.1.86
   Dodecanoyl-ACP-n-C120ACP + H + Malonyl-acyl-carrier-protein -> 3-Oxotetradecanoyl-acyl-carrier-protein + acyl-carrier-protein + CO2  (cytoplasm)
   Genes: fabB or fabF

19. 3 oxoacyl acyl carrier protein reductase n C140, EC 1.1.1.100, 2.3.1.-, 2.3.1.85
   3-Oxotetradecanoyl-acyl-carrier-protein + H + Nicotinamide-adenine-dinucleotide-phosphate--reduced <-> R-3-Hydroxytetradecanoyl-acyl-carrier-protein + Nicotinamide-adenine-dinucleotide-phosphate  (cytoplasm)
   Genes: fabG

20. 3 hydroxyacyl acyl carrier protein dehydratase n C140, EC 2.3.1.-, 2.3.1.85, 2.3.1.86
   R-3-Hydroxytetradecanoyl-acyl-carrier-protein -> H2O + trans-Tetradec-2-enoyl-acyl-carrier-protein  (cytoplasm)
   Genes: fabA or fabZ

21. enoyl acyl carrier protein reductase NADH  n C140, EC 2.3.1.-
   H + Nicotinamide-adenine-dinucleotide--reduced + trans-Tetradec-2-enoyl-acyl-carrier-protein -> Myristoyl-ACP-n-C140ACP + Nicotinamide-adenine-dinucleotide  (cytoplasm)
   Genes: fabI

22. 3 oxoacyl acyl carrier protein synthase n C160, EC 2.3.1.86
   H + Malonyl-acyl-carrier-protein + Myristoyl-ACP-n-C140ACP -> 3-Oxohexadecanoyl-acyl-carrier-protein + acyl-carrier-protein + CO2  (cytoplasm)
   Genes: fabB or fabF

23. 3 oxoacyl acyl carrier protein reductase n C160, EC 1.1.1.100, 2.3.1.-, 2.3.1.85
   3-Oxohexadecanoyl-acyl-carrier-protein + H + Nicotinamide-adenine-dinucleotide-phosphate--reduced <-> R-3-hydroxypalmitoyl-acyl-carrier-protein + Nicotinamide-adenine-dinucleotide-phosphate  (cytoplasm)
   Genes: fabG

24. 3 hydroxyacyl acyl carrier protein dehydratase n C160, EC 2.3.1.-, 2.3.1.85, 2.3.1.86
   R-3-hydroxypalmitoyl-acyl-carrier-protein -> H2O + trans-Hexadec-2-enoyl-acyl-carrier-protein  (cytoplasm)
   Genes: fabA or fabZ

25. enoyl acyl carrier protein reductase NADH  n C160, EC 1.3.1.9
   H + Nicotinamide-adenine-dinucleotide--reduced + trans-Hexadec-2-enoyl-acyl-carrier-protein -> Nicotinamide-adenine-dinucleotide + Palmitoyl-ACP-n-C160ACP  (cytoplasm)
   Genes: fabI

26. UDPglucose 6 dehydrogenase, EC 1.1.1.22
   H2O + 2 Nicotinamide-adenine-dinucleotide + UDPglucose -> 3 H + 2 Nicotinamide-adenine-dinucleotide--reduced + UDP-D-glucuronate  (cytoplasm)
   Genes: ugd

27. enoyl acyl carrier protein reductase NADH  n C121, EC 1.3.1.9
   H + Nicotinamide-adenine-dinucleotide--reduced + trans-3-cis-5-dodecenoyl-acyl-carrier-protein -> cis-dodec-5-enoyl-acyl-carrier-protein-n-C121 + Nicotinamide-adenine-dinucleotide  (cytoplasm)
   Genes: fabI

28. 3 oxoacyl acyl carrier protein synthase n C141, EC 2.3.1.41
   cis-dodec-5-enoyl-acyl-carrier-protein-n-C121 + H + Malonyl-acyl-carrier-protein -> 3-oxo-cis-myristol-7-eoyl-acyl-carrier-protein + acyl-carrier-protein + CO2  (cytoplasm)
   Genes: fabB

29. 3 oxoacyl acyl carrier protein reductase n C141, EC 1.1.1.100
   3-oxo-cis-myristol-7-eoyl-acyl-carrier-protein + H + Nicotinamide-adenine-dinucleotide-phosphate--reduced -> R-3-hydroxy-cis-myristol-7-eoyl-acyl-carrier-protein + Nicotinamide-adenine-dinucleotide-phosphate  (cytoplasm)
   Genes: fabG

30. 3 hydroxyacyl acyl carrier protein dehydratase n C141, EC 4.2.1.61
   R-3-hydroxy-cis-myristol-7-eoyl-acyl-carrier-protein -> H2O + trans-3-cis-7-myristoleoyl-acyl-carrier-protein  (cytoplasm)
   Genes: fabA or fabZ

31. enoyl acyl carrier protein reductase NADH  n C141, EC 1.3.1.9
   H + Nicotinamide-adenine-dinucleotide--reduced + trans-3-cis-7-myristoleoyl-acyl-carrier-protein -> Nicotinamide-adenine-dinucleotide + cis-tetradec-7-enoyl-acyl-carrier-protein-n-C141  (cytoplasm)
   Genes: fabI

32. 3 oxoacyl acyl carrier protein synthase n C161, EC 2.3.1.41
   H + Malonyl-acyl-carrier-protein + cis-tetradec-7-enoyl-acyl-carrier-protein-n-C141 -> 3-oxo-cis-palm-9-eoyl-acyl-carrier-protein + acyl-carrier-protein + CO2  (cytoplasm)
   Genes: fabB

33. 3 oxoacyl acyl carrier protein reductase n C161, EC 1.1.1.100
   3-oxo-cis-palm-9-eoyl-acyl-carrier-protein + H + Nicotinamide-adenine-dinucleotide-phosphate--reduced -> R-3-hydroxy-cis-palm-9-eoyl-acyl-carrier-protein + Nicotinamide-adenine-dinucleotide-phosphate  (cytoplasm)
   Genes: fabG

34. 3 hydroxyacyl acyl carrier protein dehydratase n C161, EC 4.2.1.61
   R-3-hydroxy-cis-palm-9-eoyl-acyl-carrier-protein -> H2O + trans-3-cis-9-palmitoleoyl-acyl-carrier-protein  (cytoplasm)
   Genes: fabZ or fabA

35. enoyl acyl carrier protein reductase NADH  n C161, EC 1.3.1.9
   H + Nicotinamide-adenine-dinucleotide--reduced + trans-3-cis-9-palmitoleoyl-acyl-carrier-protein -> cis-hexadec-9-enoyl-acyl-carrier-protein-n-C161 + Nicotinamide-adenine-dinucleotide  (cytoplasm)
   Genes: fabI

36. 3 oxoacyl acyl carrier protein synthase n C181, EC 2.3.1.179
   H + cis-hexadec-9-enoyl-acyl-carrier-protein-n-C161 + Malonyl-acyl-carrier-protein -> 3-oxo-cis-vacc-11-enoyl-acyl-carrier-protein + acyl-carrier-protein + CO2  (cytoplasm)
   Genes: fabF

37. 3 oxoacyl acyl carrier protein reductase n C181, EC 1.1.1.100
   3-oxo-cis-vacc-11-enoyl-acyl-carrier-protein + H + Nicotinamide-adenine-dinucleotide-phosphate--reduced -> R-3-hydroxy-cis-vacc-11-enoyl-acyl-carrier-protein + Nicotinamide-adenine-dinucleotide-phosphate  (cytoplasm)
   Genes: fabG

38. 3 hydroxyacyl acyl carrier protein dehydratase n C181, EC 4.2.1.61
   R-3-hydroxy-cis-vacc-11-enoyl-acyl-carrier-protein -> H2O + trans-3-cis-11-vacceoyl-acyl-carrier-protein  (cytoplasm)
   Genes: fabZ or fabA

39. enoyl acyl carrier protein reductase NADH  n C181, EC 1.3.1.9
   H + Nicotinamide-adenine-dinucleotide--reduced + trans-3-cis-11-vacceoyl-acyl-carrier-protein -> Nicotinamide-adenine-dinucleotide + cis-octadec-11-enoyl-acyl-carrier-protein-n-C181  (cytoplasm)
   Genes: fabI

40. enoyl acyl carrier protein reductase NADPH  n C181, EC 1.3.1.10
   H + Nicotinamide-adenine-dinucleotide-phosphate--reduced + trans-3-cis-11-vacceoyl-acyl-carrier-protein -> Nicotinamide-adenine-dinucleotide-phosphate + cis-octadec-11-enoyl-acyl-carrier-protein-n-C181  (cytoplasm)
   Genes: fabI

41. 3 oxoacyl acyl carrier protein reductase n C100, EC 1.1.1.100, 2.3.1.-, 2.3.1.85
   3-Oxodecanoyl-acyl-carrier-protein + H + Nicotinamide-adenine-dinucleotide-phosphate--reduced <-> R-3-Hydroxydecanoyl-acyl-carrier-protein + Nicotinamide-adenine-dinucleotide-phosphate  (cytoplasm)
   Genes: fabG

42. 3 hydroxyacyl acyl carrier protein dehydratase n C100, EC 2.3.1.-, 2.3.1.85, 2.3.1.86
   R-3-Hydroxydecanoyl-acyl-carrier-protein -> H2O + trans-Dec-2-enoyl-acyl-carrier-protein  (cytoplasm)
   Genes: fabA or fabZ

43. enoyl acyl carrier protein reductase NADPH  n C100, EC 2.3.1.86
   H + Nicotinamide-adenine-dinucleotide-phosphate--reduced + trans-Dec-2-enoyl-acyl-carrier-protein -> Decanoyl-ACP-n-C100ACP + Nicotinamide-adenine-dinucleotide-phosphate  (cytoplasm)
   Genes: fabI

44. fatty acyl ACP hydrolase, EC 3.1.2.21
   Decanoyl-ACP-n-C100ACP + H2O -> acyl-carrier-protein + Decanoate-n-C100 + H  (cytoplasm)
   Genes: acpH

45. acyl acyl carrier protein synthetase n C140, EC 6.2.1.20
   acyl-carrier-protein + ATP + tetradecanoate-n-C140 -> AMP + Myristoyl-ACP-n-C140ACP + Diphosphate  (cytoplasm)
   Genes: aas and acpP

46. fatty acyl ACP hydrolase, EC 3.1.2.14
   H2O + Myristoyl-ACP-n-C140ACP -> acyl-carrier-protein + H + tetradecanoate-n-C140  (cytoplasm)
   Genes: acpH

47. acyl acyl carrier protein synthetase  n C141, EC 6.2.1.20
   acyl-carrier-protein + ATP + tetradecenoate-n-C141 -> AMP + Diphosphate + cis-tetradec-7-enoyl-acyl-carrier-protein-n-C141  (cytoplasm)
   Genes: aas and acpP

48. fatty acyl ACP hydrolase, EC 3.1.2.14
   H2O + cis-tetradec-7-enoyl-acyl-carrier-protein-n-C141 -> acyl-carrier-protein + H + tetradecenoate-n-C141  (cytoplasm)
   Genes: acpH

49. acyl acyl carrier protein synthetase  n C160, EC 6.2.1.20
   acyl-carrier-protein + ATP + Hexadecanoate-n-C160 -> AMP + Palmitoyl-ACP-n-C160ACP + Diphosphate  (cytoplasm)
   Genes: aas and acpP

50. 3 oxoacyl acyl carrier protein synthase n C180, EC 2.3.1.41
   H + Malonyl-acyl-carrier-protein + Palmitoyl-ACP-n-C160ACP -> 3-Oxooctadecanoyl-acyl-carrier-protein + acyl-carrier-protein + CO2  (cytoplasm)
   Genes: fabF or fabB

51. 3 oxoacyl acyl carrier protein reductase n C180, EC 1.1.1.100
   3-Oxooctadecanoyl-acyl-carrier-protein + H + Nicotinamide-adenine-dinucleotide-phosphate--reduced <-> R-3-Hydroxyoctadecanoyl-acyl-carrier-protein + Nicotinamide-adenine-dinucleotide-phosphate  (cytoplasm)
   Genes: fabG

52. 3 hydroxyacyl acyl carrier protein dehydratase n C180, EC 2.3.1.-, 4.2.1.-, 4.2.1.61
   R-3-Hydroxyoctadecanoyl-acyl-carrier-protein -> H2O + trans-octadec-2-enoyl-acyl-carrier-protein  (cytoplasm)
   Genes: fabA or fabZ

53. enoyl acyl carrier protein reductase NADH  n C180, EC 1.3.1.9
   H + Nicotinamide-adenine-dinucleotide--reduced + trans-octadec-2-enoyl-acyl-carrier-protein -> Nicotinamide-adenine-dinucleotide + Octadecanoyl-ACP-n-C180ACP  (cytoplasm)
   Genes: fabI

54. enoyl acyl carrier protein reductase NADPH  n C180, EC 1.3.1.10
   H + Nicotinamide-adenine-dinucleotide-phosphate--reduced + trans-octadec-2-enoyl-acyl-carrier-protein -> Nicotinamide-adenine-dinucleotide-phosphate + Octadecanoyl-ACP-n-C180ACP  (cytoplasm)
   Genes: fabI

55. acyl acyl carrier protein synthetase  n C161
   acyl-carrier-protein + ATP + Hexadecenoate-n-C161 -> AMP + cis-hexadec-9-enoyl-acyl-carrier-protein-n-C161 + Diphosphate  (cytoplasm)
   Genes: aas and acpP

56. fatty acyl ACP hydrolase, EC 3.1.2.14
   H2O + cis-hexadec-9-enoyl-acyl-carrier-protein-n-C161 -> acyl-carrier-protein + H + Hexadecenoate-n-C161  (cytoplasm)
   Genes: acpH

57. acyl acyl carrier protein synthetase  n C181
   acyl-carrier-protein + ATP + octadecenoate-n-C181 -> AMP + cis-octadec-11-enoyl-acyl-carrier-protein-n-C181 + Diphosphate  (cytoplasm)
   Genes: aas and acpP

58. acyl acyl carrier protein synthetase  n C180, EC 6.2.1.20
   acyl-carrier-protein + ATP + octadecanoate-n-C180 -> AMP + Octadecanoyl-ACP-n-C180ACP + Diphosphate  (cytoplasm)
   Genes: aas and acpP

59. acyl acyl carrier protein synthetase  n C120, EC 6.2.1.
   acyl-carrier-protein + ATP + Dodecanoate-n-C120 -> AMP + Dodecanoyl-ACP-n-C120ACP + Diphosphate  (cytoplasm)
   Genes: aas and acpP

60. fatty acyl ACP hydrolase, EC 3.1.2.21
   Dodecanoyl-ACP-n-C120ACP + H2O -> acyl-carrier-protein + Dodecanoate-n-C120 + H  (cytoplasm)
   Genes: acpH

61. acyl acyl carrier protein synthetase  n C100, EC 6.2.1.20
   acyl-carrier-protein + ATP + Decanoate-n-C100 -> AMP + Decanoyl-ACP-n-C100ACP + Diphosphate  (cytoplasm)
   Genes: aas and acpP

62. acyl acyl carrier protein synthetase  n C80, EC 6.2.1.
   acyl-carrier-protein + ATP + octanoate-n-C80 -> AMP + Octanoyl-ACP-n-C80ACP + Diphosphate  (cytoplasm)
   Genes: aas and acpP

63. 3 oxoacyl acyl carrier protein synthase n C100, EC 2.3.1.86
   H + Malonyl-acyl-carrier-protein + Octanoyl-ACP-n-C80ACP -> 3-Oxodecanoyl-acyl-carrier-protein + acyl-carrier-protein + CO2  (cytoplasm)
   Genes: fabB or fabF

64. fatty acyl ACP hydrolase, EC 3.1.2.21
   H2O + Octanoyl-ACP-n-C80ACP -> acyl-carrier-protein + H + octanoate-n-C80  (cytoplasm)
   Genes: acpH

Subsystem: Cell Envelope Biosynthesis